Curated chemical-gene interactions, Comparative Toxicogenomics Database (part 1 of 16)
Organism: Mus musculus

Interactions in context:
- [the compound co-treated with 2,5,2',5'-tetrachlorobiphenyl co-treated with 2,4,5,2',5'-pentachlorobiphenyl co-treated with 2,2',3',4,4',5-hexachlorobiphenyl co-treated with 2,4,5,2',4',5'-hexachlorobiphenyl co-treated with PCB 180] results in increased expression of ABCA13 mRNA (PMID 25510870)
- [the compound co-treated with 2,5,2',5'-tetrachlorobiphenyl co-treated with 2,4,5,2',5'-pentachlorobiphenyl co-treated with 2,2',3',4,4',5-hexachlorobiphenyl co-treated with 2,4,5,2',4',5'-hexachlorobiphenyl co-treated with PCB 180] results in decreased expression of ABCA8A mRNA (PMID 25510870)
- [the compound co-treated with 2,5,2',5'-tetrachlorobiphenyl co-treated with 2,4,5,2',5'-pentachlorobiphenyl co-treated with 2,2',3',4,4',5-hexachlorobiphenyl co-treated with 2,4,5,2',4',5'-hexachlorobiphenyl co-treated with PCB 180] results in increased expression of ABCB1A mRNA (PMID 25510870)
- [the compound co-treated with 2,5,2',5'-tetrachlorobiphenyl co-treated with 2,4,5,2',5'-pentachlorobiphenyl co-treated with 2,2',3',4,4',5-hexachlorobiphenyl co-treated with 2,4,5,2',4',5'-hexachlorobiphenyl co-treated with PCB 180] results in decreased expression of ABCC2 mRNA (PMID 25510870)
- [the compound co-treated with 2,5,2',5'-tetrachlorobiphenyl co-treated with 2,4,5,2',5'-pentachlorobiphenyl co-treated with 2,2',3',4,4',5-hexachlorobiphenyl co-treated with 2,4,5,2',4',5'-hexachlorobiphenyl co-treated with PCB 180] results in decreased expression of ABCG5 mRNA (PMID 25510870)
- [the compound co-treated with 2,5,2',5'-tetrachlorobiphenyl co-treated with 2,4,5,2',5'-pentachlorobiphenyl co-treated with 2,2',3',4,4',5-hexachlorobiphenyl co-treated with 2,4,5,2',4',5'-hexachlorobiphenyl co-treated with PCB 180] results in decreased expression of ABHD1 mRNA (PMID 25510870)
- [the compound co-treated with 2,5,2',5'-tetrachlorobiphenyl co-treated with 2,4,5,2',5'-pentachlorobiphenyl co-treated with 2,2',3',4,4',5-hexachlorobiphenyl co-treated with 2,4,5,2',4',5'-hexachlorobiphenyl co-treated with PCB 180] results in decreased expression of ABLIM1 mRNA (PMID 25510870)
- [the compound co-treated with 2,5,2',5'-tetrachlorobiphenyl co-treated with 2,4,5,2',5'-pentachlorobiphenyl co-treated with 2,2',3',4,4',5-hexachlorobiphenyl co-treated with 2,4,5,2',4',5'-hexachlorobiphenyl co-treated with PCB 180] results in decreased expression of ABR mRNA (PMID 25510870)
- [the compound co-treated with 2,5,2',5'-tetrachlorobiphenyl co-treated with 2,4,5,2',5'-pentachlorobiphenyl co-treated with 2,2',3',4,4',5-hexachlorobiphenyl co-treated with 2,4,5,2',4',5'-hexachlorobiphenyl co-treated with PCB 180] results in decreased expression of ACACB mRNA (PMID 25510870)
- [the compound co-treated with 2,5,2',5'-tetrachlorobiphenyl co-treated with 2,4,5,2',5'-pentachlorobiphenyl co-treated with 2,2',3',4,4',5-hexachlorobiphenyl co-treated with 2,4,5,2',4',5'-hexachlorobiphenyl co-treated with PCB 180] results in decreased expression of ACER1 mRNA (PMID 25510870)
- [the compound co-treated with 2,5,2',5'-tetrachlorobiphenyl co-treated with 2,4,5,2',5'-pentachlorobiphenyl co-treated with 2,2',3',4,4',5-hexachlorobiphenyl co-treated with 2,4,5,2',4',5'-hexachlorobiphenyl co-treated with PCB 180] results in decreased expression of ACOT4 mRNA (PMID 25510870)
- [the compound co-treated with 2,5,2',5'-tetrachlorobiphenyl co-treated with 2,4,5,2',5'-pentachlorobiphenyl co-treated with 2,2',3',4,4',5-hexachlorobiphenyl co-treated with 2,4,5,2',4',5'-hexachlorobiphenyl co-treated with PCB 180] results in decreased expression of ACOX3 mRNA (PMID 25510870)
- [the compound co-treated with 2,5,2',5'-tetrachlorobiphenyl co-treated with 2,4,5,2',5'-pentachlorobiphenyl co-treated with 2,2',3',4,4',5-hexachlorobiphenyl co-treated with 2,4,5,2',4',5'-hexachlorobiphenyl co-treated with PCB 180] results in decreased expression of ACP7 mRNA (PMID 25510870)
- [the compound co-treated with 2,5,2',5'-tetrachlorobiphenyl co-treated with 2,4,5,2',5'-pentachlorobiphenyl co-treated with 2,2',3',4,4',5-hexachlorobiphenyl co-treated with 2,4,5,2',4',5'-hexachlorobiphenyl co-treated with PCB 180] results in increased expression of ACRBP mRNA (PMID 25510870)
- [the compound co-treated with 2,5,2',5'-tetrachlorobiphenyl co-treated with 2,4,5,2',5'-pentachlorobiphenyl co-treated with 2,2',3',4,4',5-hexachlorobiphenyl co-treated with 2,4,5,2',4',5'-hexachlorobiphenyl co-treated with PCB 180] results in decreased expression of ACSL6 mRNA (PMID 25510870)
- [the compound co-treated with 2,5,2',5'-tetrachlorobiphenyl co-treated with 2,4,5,2',5'-pentachlorobiphenyl co-treated with 2,2',3',4,4',5-hexachlorobiphenyl co-treated with 2,4,5,2',4',5'-hexachlorobiphenyl co-treated with PCB 180] results in decreased expression of ACSS3 mRNA (PMID 25510870)
- [the compound co-treated with 2,5,2',5'-tetrachlorobiphenyl co-treated with 2,4,5,2',5'-pentachlorobiphenyl co-treated with 2,2',3',4,4',5-hexachlorobiphenyl co-treated with 2,4,5,2',4',5'-hexachlorobiphenyl co-treated with PCB 180] results in increased expression of ACTBL2 mRNA (PMID 25510870)
- [the compound co-treated with 2,5,2',5'-tetrachlorobiphenyl co-treated with 2,4,5,2',5'-pentachlorobiphenyl co-treated with 2,2',3',4,4',5-hexachlorobiphenyl co-treated with 2,4,5,2',4',5'-hexachlorobiphenyl co-treated with PCB 180] results in increased expression of ACTC1 mRNA (PMID 25510870)
- [the compound co-treated with 2,5,2',5'-tetrachlorobiphenyl co-treated with 2,4,5,2',5'-pentachlorobiphenyl co-treated with 2,2',3',4,4',5-hexachlorobiphenyl co-treated with 2,4,5,2',4',5'-hexachlorobiphenyl co-treated with PCB 180] results in decreased expression of ACTR3B mRNA (PMID 25510870)
- [the compound co-treated with 2,5,2',5'-tetrachlorobiphenyl co-treated with 2,4,5,2',5'-pentachlorobiphenyl co-treated with 2,2',3',4,4',5-hexachlorobiphenyl co-treated with 2,4,5,2',4',5'-hexachlorobiphenyl co-treated with PCB 180] results in increased expression of ACVR2B mRNA (PMID 25510870)
- [the compound co-treated with 2,5,2',5'-tetrachlorobiphenyl co-treated with 2,4,5,2',5'-pentachlorobiphenyl co-treated with 2,2',3',4,4',5-hexachlorobiphenyl co-treated with 2,4,5,2',4',5'-hexachlorobiphenyl co-treated with PCB 180] results in decreased expression of ADAM12 mRNA (PMID 25510870)
- [the compound co-treated with 2,5,2',5'-tetrachlorobiphenyl co-treated with 2,4,5,2',5'-pentachlorobiphenyl co-treated with 2,2',3',4,4',5-hexachlorobiphenyl co-treated with 2,4,5,2',4',5'-hexachlorobiphenyl co-treated with PCB 180] results in decreased expression of ADAM22 mRNA (PMID 25510870)
- [the compound co-treated with 2,5,2',5'-tetrachlorobiphenyl co-treated with 2,4,5,2',5'-pentachlorobiphenyl co-treated with 2,2',3',4,4',5-hexachlorobiphenyl co-treated with 2,4,5,2',4',5'-hexachlorobiphenyl co-treated with PCB 180] results in decreased expression of ADAM25 mRNA (PMID 25510870)
- [the compound co-treated with 2,5,2',5'-tetrachlorobiphenyl co-treated with 2,4,5,2',5'-pentachlorobiphenyl co-treated with 2,2',3',4,4',5-hexachlorobiphenyl co-treated with 2,4,5,2',4',5'-hexachlorobiphenyl co-treated with PCB 180] results in decreased expression of ADAM32 mRNA (PMID 25510870)
- [the compound co-treated with 2,5,2',5'-tetrachlorobiphenyl co-treated with 2,4,5,2',5'-pentachlorobiphenyl co-treated with 2,2',3',4,4',5-hexachlorobiphenyl co-treated with 2,4,5,2',4',5'-hexachlorobiphenyl co-treated with PCB 180] results in increased expression of ADAM8 mRNA (PMID 25510870)
- [the compound co-treated with 2,5,2',5'-tetrachlorobiphenyl co-treated with 2,4,5,2',5'-pentachlorobiphenyl co-treated with 2,2',3',4,4',5-hexachlorobiphenyl co-treated with 2,4,5,2',4',5'-hexachlorobiphenyl co-treated with PCB 180] results in increased expression of ADAMTS7 mRNA (PMID 25510870)
- [the compound co-treated with 2,5,2',5'-tetrachlorobiphenyl co-treated with 2,4,5,2',5'-pentachlorobiphenyl co-treated with 2,2',3',4,4',5-hexachlorobiphenyl co-treated with 2,4,5,2',4',5'-hexachlorobiphenyl co-treated with PCB 180] results in decreased expression of ADAT2 mRNA (PMID 25510870)
- [the compound co-treated with 2,5,2',5'-tetrachlorobiphenyl co-treated with 2,4,5,2',5'-pentachlorobiphenyl co-treated with 2,2',3',4,4',5-hexachlorobiphenyl co-treated with 2,4,5,2',4',5'-hexachlorobiphenyl co-treated with PCB 180] results in decreased expression of ADCY10 mRNA (PMID 25510870)
- [the compound co-treated with 2,5,2',5'-tetrachlorobiphenyl co-treated with 2,4,5,2',5'-pentachlorobiphenyl co-treated with 2,2',3',4,4',5-hexachlorobiphenyl co-treated with 2,4,5,2',4',5'-hexachlorobiphenyl co-treated with PCB 180] results in increased expression of ADGRF5 mRNA (PMID 25510870)
- [the compound co-treated with 2,5,2',5'-tetrachlorobiphenyl co-treated with 2,4,5,2',5'-pentachlorobiphenyl co-treated with 2,2',3',4,4',5-hexachlorobiphenyl co-treated with 2,4,5,2',4',5'-hexachlorobiphenyl co-treated with PCB 180] results in decreased expression of ADGRG3 mRNA (PMID 25510870)
- [the compound co-treated with 2,5,2',5'-tetrachlorobiphenyl co-treated with 2,4,5,2',5'-pentachlorobiphenyl co-treated with 2,2',3',4,4',5-hexachlorobiphenyl co-treated with 2,4,5,2',4',5'-hexachlorobiphenyl co-treated with PCB 180] results in increased expression of ADGRL4 mRNA (PMID 25510870)
- [the compound co-treated with 2,5,2',5'-tetrachlorobiphenyl co-treated with 2,4,5,2',5'-pentachlorobiphenyl co-treated with 2,2',3',4,4',5-hexachlorobiphenyl co-treated with 2,4,5,2',4',5'-hexachlorobiphenyl co-treated with PCB 180] results in decreased expression of ADHFE1 mRNA (PMID 25510870)
- [the compound co-treated with 2,5,2',5'-tetrachlorobiphenyl co-treated with 2,4,5,2',5'-pentachlorobiphenyl co-treated with 2,2',3',4,4',5-hexachlorobiphenyl co-treated with 2,4,5,2',4',5'-hexachlorobiphenyl co-treated with PCB 180] results in increased expression of ADIPOQ mRNA (PMID 25510870)
- [the compound co-treated with 2,5,2',5'-tetrachlorobiphenyl co-treated with 2,4,5,2',5'-pentachlorobiphenyl co-treated with 2,2',3',4,4',5-hexachlorobiphenyl co-treated with 2,4,5,2',4',5'-hexachlorobiphenyl co-treated with PCB 180] results in decreased expression of ADM2 mRNA (PMID 25510870)
- [the compound co-treated with 2,5,2',5'-tetrachlorobiphenyl co-treated with 2,4,5,2',5'-pentachlorobiphenyl co-treated with 2,2',3',4,4',5-hexachlorobiphenyl co-treated with 2,4,5,2',4',5'-hexachlorobiphenyl co-treated with PCB 180] results in increased expression of AFAP1 mRNA (PMID 25510870)
- [the compound co-treated with 2,5,2',5'-tetrachlorobiphenyl co-treated with 2,4,5,2',5'-pentachlorobiphenyl co-treated with 2,2',3',4,4',5-hexachlorobiphenyl co-treated with 2,4,5,2',4',5'-hexachlorobiphenyl co-treated with PCB 180] results in decreased expression of AGAP2 mRNA (PMID 25510870)
- [the compound co-treated with 2,5,2',5'-tetrachlorobiphenyl co-treated with 2,4,5,2',5'-pentachlorobiphenyl co-treated with 2,2',3',4,4',5-hexachlorobiphenyl co-treated with 2,4,5,2',4',5'-hexachlorobiphenyl co-treated with PCB 180] results in decreased expression of AGBL2 mRNA (PMID 25510870)
- [the compound co-treated with 2,5,2',5'-tetrachlorobiphenyl co-treated with 2,4,5,2',5'-pentachlorobiphenyl co-treated with 2,2',3',4,4',5-hexachlorobiphenyl co-treated with 2,4,5,2',4',5'-hexachlorobiphenyl co-treated with PCB 180] results in increased expression of AGO4 mRNA (PMID 25510870)
- [the compound co-treated with 2,5,2',5'-tetrachlorobiphenyl co-treated with 2,4,5,2',5'-pentachlorobiphenyl co-treated with 2,2',3',4,4',5-hexachlorobiphenyl co-treated with 2,4,5,2',4',5'-hexachlorobiphenyl co-treated with PCB 180] results in increased expression of AGTR1A mRNA (PMID 25510870)
- [the compound co-treated with 2,5,2',5'-tetrachlorobiphenyl co-treated with 2,4,5,2',5'-pentachlorobiphenyl co-treated with 2,2',3',4,4',5-hexachlorobiphenyl co-treated with 2,4,5,2',4',5'-hexachlorobiphenyl co-treated with PCB 180] results in decreased expression of AGXT2 mRNA (PMID 25510870)
- [the compound co-treated with 2,5,2',5'-tetrachlorobiphenyl co-treated with 2,4,5,2',5'-pentachlorobiphenyl co-treated with 2,2',3',4,4',5-hexachlorobiphenyl co-treated with 2,4,5,2',4',5'-hexachlorobiphenyl co-treated with PCB 180] results in increased expression of AHCY mRNA (PMID 25510870)
- [the compound co-treated with 2,5,2',5'-tetrachlorobiphenyl co-treated with 2,4,5,2',5'-pentachlorobiphenyl co-treated with 2,2',3',4,4',5-hexachlorobiphenyl co-treated with 2,4,5,2',4',5'-hexachlorobiphenyl co-treated with PCB 180] results in decreased expression of AIPL1 mRNA (PMID 25510870)
- [the compound co-treated with 2,5,2',5'-tetrachlorobiphenyl co-treated with 2,4,5,2',5'-pentachlorobiphenyl co-treated with 2,2',3',4,4',5-hexachlorobiphenyl co-treated with 2,4,5,2',4',5'-hexachlorobiphenyl co-treated with PCB 180] results in decreased expression of AJAP1 mRNA (PMID 25510870)
- [the compound co-treated with 2,5,2',5'-tetrachlorobiphenyl co-treated with 2,4,5,2',5'-pentachlorobiphenyl co-treated with 2,2',3',4,4',5-hexachlorobiphenyl co-treated with 2,4,5,2',4',5'-hexachlorobiphenyl co-treated with PCB 180] results in decreased expression of AK1 mRNA (PMID 25510870)
- [the compound co-treated with 2,5,2',5'-tetrachlorobiphenyl co-treated with 2,4,5,2',5'-pentachlorobiphenyl co-treated with 2,2',3',4,4',5-hexachlorobiphenyl co-treated with 2,4,5,2',4',5'-hexachlorobiphenyl co-treated with PCB 180] results in decreased expression of AKAP10 mRNA (PMID 25510870)
- [the compound co-treated with 2,5,2',5'-tetrachlorobiphenyl co-treated with 2,4,5,2',5'-pentachlorobiphenyl co-treated with 2,2',3',4,4',5-hexachlorobiphenyl co-treated with 2,4,5,2',4',5'-hexachlorobiphenyl co-treated with PCB 180] results in increased expression of AKAP9 mRNA (PMID 25510870)
- [the compound co-treated with 2,5,2',5'-tetrachlorobiphenyl co-treated with 2,4,5,2',5'-pentachlorobiphenyl co-treated with 2,2',3',4,4',5-hexachlorobiphenyl co-treated with 2,4,5,2',4',5'-hexachlorobiphenyl co-treated with PCB 180] results in decreased expression of AKR1B7 mRNA (PMID 25510870)
- [the compound co-treated with 2,5,2',5'-tetrachlorobiphenyl co-treated with 2,4,5,2',5'-pentachlorobiphenyl co-treated with 2,2',3',4,4',5-hexachlorobiphenyl co-treated with 2,4,5,2',4',5'-hexachlorobiphenyl co-treated with PCB 180] results in decreased expression of AKR1C20 mRNA (PMID 25510870)
- [the compound co-treated with 2,5,2',5'-tetrachlorobiphenyl co-treated with 2,4,5,2',5'-pentachlorobiphenyl co-treated with 2,2',3',4,4',5-hexachlorobiphenyl co-treated with 2,4,5,2',4',5'-hexachlorobiphenyl co-treated with PCB 180] results in decreased expression of AKT3 mRNA (PMID 25510870)
- [the compound co-treated with 2,5,2',5'-tetrachlorobiphenyl co-treated with 2,4,5,2',5'-pentachlorobiphenyl co-treated with 2,2',3',4,4',5-hexachlorobiphenyl co-treated with 2,4,5,2',4',5'-hexachlorobiphenyl co-treated with PCB 180] results in increased expression of ALDH18A1 mRNA (PMID 25510870)
- [the compound co-treated with 2,5,2',5'-tetrachlorobiphenyl co-treated with 2,4,5,2',5'-pentachlorobiphenyl co-treated with 2,2',3',4,4',5-hexachlorobiphenyl co-treated with 2,4,5,2',4',5'-hexachlorobiphenyl co-treated with PCB 180] results in increased expression of ALG13 mRNA (PMID 25510870)
- [the compound co-treated with 2,5,2',5'-tetrachlorobiphenyl co-treated with 2,4,5,2',5'-pentachlorobiphenyl co-treated with 2,2',3',4,4',5-hexachlorobiphenyl co-treated with 2,4,5,2',4',5'-hexachlorobiphenyl co-treated with PCB 180] results in decreased expression of ALS2 mRNA (PMID 25510870)
- [the compound co-treated with 2,5,2',5'-tetrachlorobiphenyl co-treated with 2,4,5,2',5'-pentachlorobiphenyl co-treated with 2,2',3',4,4',5-hexachlorobiphenyl co-treated with 2,4,5,2',4',5'-hexachlorobiphenyl co-treated with PCB 180] results in decreased expression of AMER3 mRNA (PMID 25510870)
- [the compound co-treated with 2,5,2',5'-tetrachlorobiphenyl co-treated with 2,4,5,2',5'-pentachlorobiphenyl co-treated with 2,2',3',4,4',5-hexachlorobiphenyl co-treated with 2,4,5,2',4',5'-hexachlorobiphenyl co-treated with PCB 180] results in decreased expression of AMH mRNA (PMID 25510870)
- [the compound co-treated with 2,5,2',5'-tetrachlorobiphenyl co-treated with 2,4,5,2',5'-pentachlorobiphenyl co-treated with 2,2',3',4,4',5-hexachlorobiphenyl co-treated with 2,4,5,2',4',5'-hexachlorobiphenyl co-treated with PCB 180] results in decreased expression of ANGPTL3 mRNA (PMID 25510870)
- [the compound co-treated with 2,5,2',5'-tetrachlorobiphenyl co-treated with 2,4,5,2',5'-pentachlorobiphenyl co-treated with 2,2',3',4,4',5-hexachlorobiphenyl co-treated with 2,4,5,2',4',5'-hexachlorobiphenyl co-treated with PCB 180] results in decreased expression of ANK1 mRNA (PMID 25510870)
- [the compound co-treated with 2,5,2',5'-tetrachlorobiphenyl co-treated with 2,4,5,2',5'-pentachlorobiphenyl co-treated with 2,2',3',4,4',5-hexachlorobiphenyl co-treated with 2,4,5,2',4',5'-hexachlorobiphenyl co-treated with PCB 180] results in increased expression of ANKLE1 mRNA (PMID 25510870)
- [the compound co-treated with 2,5,2',5'-tetrachlorobiphenyl co-treated with 2,4,5,2',5'-pentachlorobiphenyl co-treated with 2,2',3',4,4',5-hexachlorobiphenyl co-treated with 2,4,5,2',4',5'-hexachlorobiphenyl co-treated with PCB 180] results in decreased expression of ANKRD12 mRNA (PMID 25510870)
- [the compound co-treated with 2,5,2',5'-tetrachlorobiphenyl co-treated with 2,4,5,2',5'-pentachlorobiphenyl co-treated with 2,2',3',4,4',5-hexachlorobiphenyl co-treated with 2,4,5,2',4',5'-hexachlorobiphenyl co-treated with PCB 180] results in decreased expression of ANKRD22 mRNA (PMID 25510870)
- [the compound co-treated with 2,5,2',5'-tetrachlorobiphenyl co-treated with 2,4,5,2',5'-pentachlorobiphenyl co-treated with 2,2',3',4,4',5-hexachlorobiphenyl co-treated with 2,4,5,2',4',5'-hexachlorobiphenyl co-treated with PCB 180] results in decreased expression of ANKRD34A mRNA (PMID 25510870)
- [the compound co-treated with 2,5,2',5'-tetrachlorobiphenyl co-treated with 2,4,5,2',5'-pentachlorobiphenyl co-treated with 2,2',3',4,4',5-hexachlorobiphenyl co-treated with 2,4,5,2',4',5'-hexachlorobiphenyl co-treated with PCB 180] results in decreased expression of ANKRD40 mRNA (PMID 25510870)
- [the compound co-treated with 2,5,2',5'-tetrachlorobiphenyl co-treated with 2,4,5,2',5'-pentachlorobiphenyl co-treated with 2,2',3',4,4',5-hexachlorobiphenyl co-treated with 2,4,5,2',4',5'-hexachlorobiphenyl co-treated with PCB 180] results in decreased expression of ANKS1B mRNA (PMID 25510870)
- [the compound co-treated with 2,5,2',5'-tetrachlorobiphenyl co-treated with 2,4,5,2',5'-pentachlorobiphenyl co-treated with 2,2',3',4,4',5-hexachlorobiphenyl co-treated with 2,4,5,2',4',5'-hexachlorobiphenyl co-treated with PCB 180] results in decreased expression of ANO10 mRNA (PMID 25510870)
- [the compound co-treated with 2,5,2',5'-tetrachlorobiphenyl co-treated with 2,4,5,2',5'-pentachlorobiphenyl co-treated with 2,2',3',4,4',5-hexachlorobiphenyl co-treated with 2,4,5,2',4',5'-hexachlorobiphenyl co-treated with PCB 180] results in decreased expression of ANO3 mRNA (PMID 25510870)
- [the compound co-treated with 2,5,2',5'-tetrachlorobiphenyl co-treated with 2,4,5,2',5'-pentachlorobiphenyl co-treated with 2,2',3',4,4',5-hexachlorobiphenyl co-treated with 2,4,5,2',4',5'-hexachlorobiphenyl co-treated with PCB 180] results in increased expression of ANTXR2 mRNA (PMID 25510870)
- [the compound co-treated with 2,5,2',5'-tetrachlorobiphenyl co-treated with 2,4,5,2',5'-pentachlorobiphenyl co-treated with 2,2',3',4,4',5-hexachlorobiphenyl co-treated with 2,4,5,2',4',5'-hexachlorobiphenyl co-treated with PCB 180] results in increased expression of AP4E1 mRNA (PMID 25510870)
- [the compound co-treated with 2,5,2',5'-tetrachlorobiphenyl co-treated with 2,4,5,2',5'-pentachlorobiphenyl co-treated with 2,2',3',4,4',5-hexachlorobiphenyl co-treated with 2,4,5,2',4',5'-hexachlorobiphenyl co-treated with PCB 180] results in decreased expression of APOD mRNA (PMID 25510870)
- [the compound co-treated with 2,5,2',5'-tetrachlorobiphenyl co-treated with 2,4,5,2',5'-pentachlorobiphenyl co-treated with 2,2',3',4,4',5-hexachlorobiphenyl co-treated with 2,4,5,2',4',5'-hexachlorobiphenyl co-treated with PCB 180] results in decreased expression of APOL8 mRNA (PMID 25510870)
- [the compound co-treated with 2,5,2',5'-tetrachlorobiphenyl co-treated with 2,4,5,2',5'-pentachlorobiphenyl co-treated with 2,2',3',4,4',5-hexachlorobiphenyl co-treated with 2,4,5,2',4',5'-hexachlorobiphenyl co-treated with PCB 180 co-treated with APP protein modified form] results in decreased expression of DLG4 protein (PMID 26480858)
- [the compound co-treated with 2,5,2',5'-tetrachlorobiphenyl co-treated with 2,4,5,2',5'-pentachlorobiphenyl co-treated with 2,2',3',4,4',5-hexachlorobiphenyl co-treated with 2,4,5,2',4',5'-hexachlorobiphenyl co-treated with PCB 180 co-treated with APP protein modified form] results in decreased expression of SYP protein (PMID 26480858)
- [the compound co-treated with 2,5,2',5'-tetrachlorobiphenyl co-treated with 2,4,5,2',5'-pentachlorobiphenyl co-treated with 2,2',3',4,4',5-hexachlorobiphenyl co-treated with 2,4,5,2',4',5'-hexachlorobiphenyl co-treated with PCB 180] results in decreased expression of AQP1 mRNA (PMID 25510870)
- [the compound co-treated with 2,5,2',5'-tetrachlorobiphenyl co-treated with 2,4,5,2',5'-pentachlorobiphenyl co-treated with 2,2',3',4,4',5-hexachlorobiphenyl co-treated with 2,4,5,2',4',5'-hexachlorobiphenyl co-treated with PCB 180] results in increased expression of ARFGAP1 mRNA (PMID 25510870)
- [the compound co-treated with 2,5,2',5'-tetrachlorobiphenyl co-treated with 2,4,5,2',5'-pentachlorobiphenyl co-treated with 2,2',3',4,4',5-hexachlorobiphenyl co-treated with 2,4,5,2',4',5'-hexachlorobiphenyl co-treated with PCB 180] results in increased expression of ARHGAP11A mRNA (PMID 25510870)
- [the compound co-treated with 2,5,2',5'-tetrachlorobiphenyl co-treated with 2,4,5,2',5'-pentachlorobiphenyl co-treated with 2,2',3',4,4',5-hexachlorobiphenyl co-treated with 2,4,5,2',4',5'-hexachlorobiphenyl co-treated with PCB 180] results in decreased expression of ARHGAP26 mRNA (PMID 25510870)
- [the compound co-treated with 2,5,2',5'-tetrachlorobiphenyl co-treated with 2,4,5,2',5'-pentachlorobiphenyl co-treated with 2,2',3',4,4',5-hexachlorobiphenyl co-treated with 2,4,5,2',4',5'-hexachlorobiphenyl co-treated with PCB 180] results in increased expression of ARHGEF15 mRNA (PMID 25510870)
- [the compound co-treated with 2,5,2',5'-tetrachlorobiphenyl co-treated with 2,4,5,2',5'-pentachlorobiphenyl co-treated with 2,2',3',4,4',5-hexachlorobiphenyl co-treated with 2,4,5,2',4',5'-hexachlorobiphenyl co-treated with PCB 180] results in decreased expression of ARHGEF33 mRNA (PMID 25510870)
- [the compound co-treated with 2,5,2',5'-tetrachlorobiphenyl co-treated with 2,4,5,2',5'-pentachlorobiphenyl co-treated with 2,2',3',4,4',5-hexachlorobiphenyl co-treated with 2,4,5,2',4',5'-hexachlorobiphenyl co-treated with PCB 180] results in decreased expression of ARHGEF37 mRNA (PMID 25510870)
- [the compound co-treated with 2,5,2',5'-tetrachlorobiphenyl co-treated with 2,4,5,2',5'-pentachlorobiphenyl co-treated with 2,2',3',4,4',5-hexachlorobiphenyl co-treated with 2,4,5,2',4',5'-hexachlorobiphenyl co-treated with PCB 180] results in decreased expression of ARHGEF38 mRNA (PMID 25510870)
- [the compound co-treated with 2,5,2',5'-tetrachlorobiphenyl co-treated with 2,4,5,2',5'-pentachlorobiphenyl co-treated with 2,2',3',4,4',5-hexachlorobiphenyl co-treated with 2,4,5,2',4',5'-hexachlorobiphenyl co-treated with PCB 180] results in increased expression of ARHGEF39 mRNA (PMID 25510870)
- [the compound co-treated with 2,5,2',5'-tetrachlorobiphenyl co-treated with 2,4,5,2',5'-pentachlorobiphenyl co-treated with 2,2',3',4,4',5-hexachlorobiphenyl co-treated with 2,4,5,2',4',5'-hexachlorobiphenyl co-treated with PCB 180] results in increased expression of ARHGEF7 mRNA (PMID 25510870)
- [the compound co-treated with 2,5,2',5'-tetrachlorobiphenyl co-treated with 2,4,5,2',5'-pentachlorobiphenyl co-treated with 2,2',3',4,4',5-hexachlorobiphenyl co-treated with 2,4,5,2',4',5'-hexachlorobiphenyl co-treated with PCB 180] results in increased expression of ARID1A mRNA (PMID 25510870)
- [the compound co-treated with 2,5,2',5'-tetrachlorobiphenyl co-treated with 2,4,5,2',5'-pentachlorobiphenyl co-treated with 2,2',3',4,4',5-hexachlorobiphenyl co-treated with 2,4,5,2',4',5'-hexachlorobiphenyl co-treated with PCB 180] results in increased expression of ARK2C mRNA (PMID 25510870)
- [the compound co-treated with 2,5,2',5'-tetrachlorobiphenyl co-treated with 2,4,5,2',5'-pentachlorobiphenyl co-treated with 2,2',3',4,4',5-hexachlorobiphenyl co-treated with 2,4,5,2',4',5'-hexachlorobiphenyl co-treated with PCB 180] results in decreased expression of ARL16 mRNA (PMID 25510870)
- [the compound co-treated with 2,5,2',5'-tetrachlorobiphenyl co-treated with 2,4,5,2',5'-pentachlorobiphenyl co-treated with 2,2',3',4,4',5-hexachlorobiphenyl co-treated with 2,4,5,2',4',5'-hexachlorobiphenyl co-treated with PCB 180] results in increased expression of ARSJ mRNA (PMID 25510870)
- [the compound co-treated with 2,5,2',5'-tetrachlorobiphenyl co-treated with 2,4,5,2',5'-pentachlorobiphenyl co-treated with 2,2',3',4,4',5-hexachlorobiphenyl co-treated with 2,4,5,2',4',5'-hexachlorobiphenyl co-treated with PCB 180] results in decreased expression of ART4 mRNA (PMID 25510870)
- [the compound co-treated with 2,5,2',5'-tetrachlorobiphenyl co-treated with 2,4,5,2',5'-pentachlorobiphenyl co-treated with 2,2',3',4,4',5-hexachlorobiphenyl co-treated with 2,4,5,2',4',5'-hexachlorobiphenyl co-treated with PCB 180] results in decreased expression of ARVCF mRNA (PMID 25510870)
- [the compound co-treated with 2,5,2',5'-tetrachlorobiphenyl co-treated with 2,4,5,2',5'-pentachlorobiphenyl co-treated with 2,2',3',4,4',5-hexachlorobiphenyl co-treated with 2,4,5,2',4',5'-hexachlorobiphenyl co-treated with PCB 180] results in decreased expression of ASB16 mRNA (PMID 25510870)
- [the compound co-treated with 2,5,2',5'-tetrachlorobiphenyl co-treated with 2,4,5,2',5'-pentachlorobiphenyl co-treated with 2,2',3',4,4',5-hexachlorobiphenyl co-treated with 2,4,5,2',4',5'-hexachlorobiphenyl co-treated with PCB 180] results in increased expression of ASF1B mRNA (PMID 25510870)
- [the compound co-treated with 2,5,2',5'-tetrachlorobiphenyl co-treated with 2,4,5,2',5'-pentachlorobiphenyl co-treated with 2,2',3',4,4',5-hexachlorobiphenyl co-treated with 2,4,5,2',4',5'-hexachlorobiphenyl co-treated with PCB 180] results in decreased expression of ASIC2 mRNA (PMID 25510870)
- [the compound co-treated with 2,5,2',5'-tetrachlorobiphenyl co-treated with 2,4,5,2',5'-pentachlorobiphenyl co-treated with 2,2',3',4,4',5-hexachlorobiphenyl co-treated with 2,4,5,2',4',5'-hexachlorobiphenyl co-treated with PCB 180] results in decreased expression of ASIC4 mRNA (PMID 25510870)
- [the compound co-treated with 2,5,2',5'-tetrachlorobiphenyl co-treated with 2,4,5,2',5'-pentachlorobiphenyl co-treated with 2,2',3',4,4',5-hexachlorobiphenyl co-treated with 2,4,5,2',4',5'-hexachlorobiphenyl co-treated with PCB 180] results in decreased expression of ASPA mRNA (PMID 25510870)
- [the compound co-treated with 2,5,2',5'-tetrachlorobiphenyl co-treated with 2,4,5,2',5'-pentachlorobiphenyl co-treated with 2,2',3',4,4',5-hexachlorobiphenyl co-treated with 2,4,5,2',4',5'-hexachlorobiphenyl co-treated with PCB 180] results in decreased expression of ASPH mRNA (PMID 25510870)
- [the compound co-treated with 2,5,2',5'-tetrachlorobiphenyl co-treated with 2,4,5,2',5'-pentachlorobiphenyl co-treated with 2,2',3',4,4',5-hexachlorobiphenyl co-treated with 2,4,5,2',4',5'-hexachlorobiphenyl co-treated with PCB 180] results in increased expression of ASPM mRNA (PMID 25510870)
- [the compound co-treated with 2,5,2',5'-tetrachlorobiphenyl co-treated with 2,4,5,2',5'-pentachlorobiphenyl co-treated with 2,2',3',4,4',5-hexachlorobiphenyl co-treated with 2,4,5,2',4',5'-hexachlorobiphenyl co-treated with PCB 180] results in increased expression of ASXL3 mRNA (PMID 25510870)
- [the compound co-treated with 2,5,2',5'-tetrachlorobiphenyl co-treated with 2,4,5,2',5'-pentachlorobiphenyl co-treated with 2,2',3',4,4',5-hexachlorobiphenyl co-treated with 2,4,5,2',4',5'-hexachlorobiphenyl co-treated with PCB 180] results in increased expression of ATAD2B mRNA (PMID 25510870)
- [the compound co-treated with 2,5,2',5'-tetrachlorobiphenyl co-treated with 2,4,5,2',5'-pentachlorobiphenyl co-treated with 2,2',3',4,4',5-hexachlorobiphenyl co-treated with 2,4,5,2',4',5'-hexachlorobiphenyl co-treated with PCB 180] results in increased expression of ATAD5 mRNA (PMID 25510870)
- [the compound co-treated with 2,5,2',5'-tetrachlorobiphenyl co-treated with 2,4,5,2',5'-pentachlorobiphenyl co-treated with 2,2',3',4,4',5-hexachlorobiphenyl co-treated with 2,4,5,2',4',5'-hexachlorobiphenyl co-treated with PCB 180] results in increased expression of ATM mRNA (PMID 25510870)
- [the compound co-treated with 2,5,2',5'-tetrachlorobiphenyl co-treated with 2,4,5,2',5'-pentachlorobiphenyl co-treated with 2,2',3',4,4',5-hexachlorobiphenyl co-treated with 2,4,5,2',4',5'-hexachlorobiphenyl co-treated with PCB 180] results in increased expression of ATM protein (PMID 25510870)
- [the compound co-treated with 2,5,2',5'-tetrachlorobiphenyl co-treated with 2,4,5,2',5'-pentachlorobiphenyl co-treated with 2,2',3',4,4',5-hexachlorobiphenyl co-treated with 2,4,5,2',4',5'-hexachlorobiphenyl co-treated with PCB 180] results in increased expression of ATOH1 mRNA (PMID 25510870)

Compound: 2,4,4'-trichlorobiphenyl (MeSH C081766)
